Pathway: coenzyme A biosynthesis
Organism: Nitrosomonas europaea (strain ATCC 19718 / CIP 103999 / KCTC 2705 / NBRC 14298)

Class: Cofactor biosynthesis

Sub-pathway: CoA from (R)-pantothenate
Step 1 of 5: Type III pantothenate kinase, gene coaX (NE2459), UniProt Q82S93, EC 2.7.1.33
  (R)-pantothenate + ATP = (R)-4'-phosphopantothenate + ADP + H(+) [RHEA:16373]
  Cofactors: NH4(+), K(+)
  Location: Cytoplasm
  Function: Catalyzes the phosphorylation of pantothenate (Pan), the first step in CoA biosynthesis.
  Evidence for the pathway: by sequence model
Step 4 of 5: Phosphopantetheine adenylyltransferase, gene coaD (NE0968), UniProt Q820N3, EC 2.7.7.3
  (R)-4'-phosphopantetheine + ATP + H(+) = 3'-dephospho-CoA + diphosphate [RHEA:19801]
  Cofactors: Mg(2+)
  Location: Cytoplasm
  Evidence for the pathway: by sequence model
Step 5 of 5: Dephospho-CoA kinase, gene coaE (NE0598), UniProt Q82WR4, EC 2.7.1.24
  3'-dephospho-CoA + ATP = ADP + CoA + H(+) [RHEA:18245]
  Location: Cytoplasm
  Evidence for the pathway: by sequence model
